Caption: Kyoto Encyclopedia of Genes and Genomes cytokine-cytokine receptor interaction pathway involving significant genes in control and controlled human malaria infection samples.
Paper: Analysis of gene expression profiles to study malaria vaccine dose efficacy and immune response modulation. Supantha Dey, et al. Genomics Inform. 2022 Sep;20(3):e32. PMC9576474, F6
Pathway figure: Analysis of gene expression profiles to study malaria vaccine dose efficacy and immune response modulation
